Hormone Degradation (MetaCyc pathway class)

ModelSEED biochemistry holds 140 reactions in this class.

Broader classes: Degradation/Utilization/Assimilation

Narrower classes: Abscisic Acid Degradation; Cytokinin Degradation; Gibberellin Degradation; Gibberellin Inactivation; Indole-3-acetate Degradation; Melatonin Degradation; Plant Hormone Degradation; Sesquiterpenoid Degradation; Thyroid Hormone Metabolism

Pathways whose reactions all fall in this class (20):
- abscisic acid degradation by glucosylation (4 reactions)
- abscisic acid degradation to 7'-hydroxyabscisate (1 reactions)
- abscisic acid degradation to neophaseic acid (2 reactions)
- abscisic acid degradation to phaseic acid (4 reactions)
- anthranilate degradation I (aerobic) (3 reactions)
- brassinosteroids inactivation (11 reactions)
- cytokinins degradation (5 reactions)
- gibberellin inactivation I (2β-hydroxylation) (10 reactions)
- gibberellin inactivation II (methylation) (4 reactions)
- gibberellin inactivation III (epoxidation) (15 reactions)
- indole-3-acetate degradation (12 reactions)
- melatonin degradation I (7 reactions)
- melatonin degradation II (4 reactions)
- melatonin degradation III (3 reactions)
- noradrenaline and adrenaline degradation (13 reactions)
- serotonin degradation (7 reactions)
- superpathway of melatonin degradation (14 reactions)
- thyroid hormone metabolism I (via deiodination) (12 reactions)
- thyroid hormone metabolism II (via conjugation and/or degradation) (15 reactions)
- thyronamine and iodothyronamine metabolism (12 reactions)